Brd1 (MGI:MGI:1924161)
Organism: Mus musculus
Type: Gene Ontology causal activity model

Other statements:
- Brd1 (located in nucleus) [GO_REF:0000008]